Polypharmacological Approaches for CNS Diseases: Focus on Endocannabinoid Degradation Inhibition
Polypharmacological Approaches for CNS Diseases: Focus on Endocannabinoid Degradation Inhibition. Alessandro Papa, et al. Cells. 2022 Feb;11(3):471. PMC8834510, F1

Retrograde signaling of ECS in a Glutamatergic synapse. Anandamide (AEA) and 2-arachidonoylglycerol (2-AG) are synthesized on demand in the postsynaptic neuron following an increment of Ca2+ concentration. AEA is synthesized starting from the membrane lipid N-acylphosphatidylethanolamine (NAPE) by N-acyl-phosphatidylethanolamine-hydrolyzing phospholipase D (NAPE-PLD) activity, while diacylglycerol lipase (DAGL) converts the diacylglycerol (DAG) in 2-AG. AEA and 2-AG move across the cell membrane through a purported endocannabinoid membrane transporter (EMT). Cannabinoid receptor type 1/2 (CB1/2) and transient receptor potential vanilloid 1 (TRPV1), are the main receptor targets of AEA and 2-AG on the presynaptic neuron. Activation of CB1/2 receptors triggers the Ca2+-mediated release of glutamate, in the presynaptic neuron, with subsequent activation of NMDA receptors in the postsynaptic neuron. Moreover, the transduction pathway of CB1/2-mediated determines the K+ efflux which opposes the depolarization in the presynaptic neuron. AEA is hydrolyzed by FAAH enzyme while in the 2-AG catabolism are involved MAGL, ADBH6, and ADBH12 enzymes. The outcome of this process is the inhibition of glutamatergic activity. Moreover, eCB signaling can also proceed by a non-retrograde mechanism, in which AEA and 2-AG active CB1 receptors or TRPV1 channel on the postsynaptic neurons.
